Inulin
Homo sapiens, Comparative Toxicogenomics Database, MeSH D007444

Interactions in context:
- [Inulin metabolite co-treated with oligofructose metabolite] results in increased activity of CAT protein (PMID 23225440)
- EGF protein inhibits the reaction [Acetaldehyde results in increased transport of Inulin] (PMID 17991733)
- PRKCB protein affects the reaction [EGF protein inhibits the reaction [Acetaldehyde results in increased transport of Inulin]] (PMID 17991733)
- PRKCE protein affects the reaction [EGF protein inhibits the reaction [Acetaldehyde results in increased transport of Inulin]] (PMID 17991733)
- Calcium inhibits the reaction [FXYD2 protein results in increased transport of Inulin] (PMID 11533133)
- FXYD2 protein results in increased transport of Inulin (PMID 11533133)
- [Inulin metabolite co-treated with oligofructose metabolite] results in increased expression of GSTA4 mRNA (PMID 23225440)

Effects on cell and tissue processes:
- [Inulin deficiency co-treated with oligofructose deficiency] inhibits the reaction [Hydrogen Peroxide results in increased cellular response to DNA damage stimulus], in HT29 Cells (PMID 23225440)
- [Inulin deficiency co-treated with oligofructose deficiency] inhibits the reaction [Hydrogen Peroxide results in increased cellular response to DNA damage stimulus], in Epithelium, Cell Line, Tumor (PMID 23225440)
